Organism: Desulfovibrio salexigens DSM 2638
Source: RegPrecise 3
Regulator type: Transcription factor
Size: 5 genes in 2 operons
Method: comparative genomics reconstruction; positions are relative to the first gene's start codon

Regulated operons:
- Desal_0680-Desal_0679-Desal_0678-Desal_0677. Site: TGTGCAATATGATGCACA at -158 (score 6.2). Genes: Desal_0680: zinc resistance-associated protein; Desal_0679: hypothetical protein; Desal_0678: PAS/PAC sensor signal transduction histidine kinase; Desal_0677: two component, sigma54 specific, transcriptional regulator, Fis family.
- Desal_0681. Site: TGCGCAATTCATTGCATA at -150 (score 4.7). Genes: Desal_0681: zinc resistance-associated protein.

Regulon: DVU1419 regulon
Regulator family: Fis
Regulator locus tag: Desal_0677
Regulog: DVU1419 - Desulfovibrionales
